RHEA:37095: (10Z,13Z,16Z,19Z)-docosatetraenoyl-CoA + malonyl-CoA + H(+) = 3-oxo-(12Z,15Z,18Z,21Z)-tetracosatetraenoyl-CoA + CO2 + CoA

Left side:
- (10Z,13Z,16Z,19Z)-docosatetraenoyl-CoA [(10Z,13Z,16Z,19Z)-docosatetraenoyl-CoA(4−)]: CHEBI:74424; formula C43H66N7O17P3S, charge -4; SMILES CC/C=C\C/C=C\C/C=C\C/C=C\CCCCCCCCC(=O)SCCNC(=O)CCNC(=O)[C@H](O)C(C)(C)COP(=O)([O-])OP(=O)([O-])OC[C@H]1O[C@@H](n2cnc3c(N)ncnc32)[C@H](O)[C@@H]1OP(=O)([O-])[O-]
- malonyl-CoA [malonyl-CoA(5−)]: CHEBI:57384; formula C24H33N7O19P3S, charge -5; SMILES CC(C)(COP(=O)([O-])OP(=O)([O-])OC[C@H]1O[C@@H](n2cnc3c(N)ncnc32)[C@H](O)[C@@H]1OP(=O)([O-])[O-])[C@@H](O)C(=O)NCCC(=O)NCCSC(=O)CC(=O)[O-]
- H(+) [hydron]: CHEBI:15378; formula H, charge 1; SMILES [H+]
Right side:
- 3-oxo-(12Z,15Z,18Z,21Z)-tetracosatetraenoyl-CoA [(12Z,15Z,18Z,21Z)-3-oxotetracosatetraenoyl-CoA(4−)]: CHEBI:74427; formula C45H68N7O18P3S, charge -4; SMILES CC/C=C\C/C=C\C/C=C\C/C=C\CCCCCCCCC(=O)CC(=O)SCCNC(=O)CCNC(=O)[C@H](O)C(C)(C)COP(=O)([O-])OP(=O)([O-])OC[C@H]1O[C@@H](n2cnc3c(N)ncnc32)[C@H](O)[C@@H]1OP(=O)([O-])[O-]
- CO2 [carbon dioxide]: CHEBI:16526; formula CO2, charge 0; SMILES O=C=O
- CoA [coenzyme A(4−)]: CHEBI:57287; formula C21H32N7O16P3S, charge -4; SMILES CC(C)(COP(=O)([O-])OP(=O)([O-])OC[C@H]1O[C@@H](n2cnc3c(N)ncnc32)[C@H](O)[C@@H]1OP(=O)([O-])[O-])[C@@H](O)C(=O)NCCC(=O)NCCS
Reaction SMILES (left to right): CC/C=C\C/C=C\C/C=C\C/C=C\CCCCCCCCC(=O)SCCNC(=O)CCNC(=O)[C@H](O)C(C)(C)COP(=O)([O-])OP(=O)([O-])OC[C@H]1O[C@@H](N2C=NC3=C2N=CN=C3N)[C@H](O)[C@@H]1OP(=O)([O-])[O-].CC(C)(COP(=O)([O-])OP(=O)([O-])OC[C@H]1O[C@@H](N2C=NC3=C2N=CN=C3N)[C@H](O)[C@@H]1OP(=O)([O-])[O-])[C@@H](O)C(=O)NCCC(=O)NCCSC(=O)CC(=O)[O-].[H+]>>CC/C=C\C/C=C\C/C=C\C/C=C\CCCCCCCCC(=O)CC(=O)SCCNC(=O)CCNC(=O)[C@H](O)C(C)(C)COP(=O)([O-])OP(=O)([O-])OC[C@H]1O[C@@H](N2C=NC3=C2N=CN=C3N)[C@H](O)[C@@H]1OP(=O)([O-])[O-].O=C=O.CC(C)(COP(=O)([O-])OP(=O)([O-])OC[C@H]1O[C@@H](N2C=NC3=C2N=CN=C3N)[C@H](O)[C@@H]1OP(=O)([O-])[O-])[C@@H](O)C(=O)NCCC(=O)NCCS
Status: approved, chemically balanced.
Gene Ontology function: GO:0009922 fatty acid elongase activity
Specific form of: a very-long-chain acyl-CoA + malonyl-CoA + H(+) = a very-long-chain 3-oxoacyl-CoA + CO2 + CoA (RHEA:32727)

Literature: PMID:11734209
